8-methylbenzanthracene
Danio rerio, Comparative Toxicogenomics Database, MeSH C031255

Effects on cell and tissue processes:
- 8-methylbenzanthracene affects body morphogenesis, in Embryo, Nonmammalian (PMID 35033653)
- [8-methylbenzanthracene affects embryo development] which affects developmental growth, in Embryo, Nonmammalian (PMID 35033653)
- 8-methylbenzanthracene affects embryo development, in Embryo, Nonmammalian (PMID 35033653)
- 8-methylbenzanthracene affects embryo development, in Embryo, Nonmammalian, Mouth (PMID 35033653)
- 8-methylbenzanthracene affects embryo development, in Embryo, Nonmammalian, Tail (PMID 35033653)
- [8-methylbenzanthracene affects embryo development] which affects head development, in Embryo, Nonmammalian, Head (PMID 35033653)
- [8-methylbenzanthracene affects embryo development] which affects locomotion, in Embryo, Nonmammalian (PMID 35033653)
- [8-methylbenzanthracene affects embryo development] which affects pericardium development, in Embryo, Nonmammalian, Pericardium (PMID 35033653)
- 8-methylbenzanthracene results in decreased embryo development, in Embryo, Nonmammalian (PMID 36585251)
- Fulvestrant inhibits the reaction [8-methylbenzanthracene results in decreased embryo development], in Embryo, Nonmammalian (PMID 36585251)
